Organism: Xanthomonas oryzae pv. oryzae (strain PXO99A)

Member: Glucans biosynthesis protein D, gene opgD (PXO_03624), UniProt B2SHI0
  Location: Periplasm
  Function: Probably involved in the control of the structural glucose backbone of osmoregulated periplasmic glucans (OPGs).
  Evidence for the pathway: by sequence model

Pathway: osmoregulated periplasmic glucan (OPG) biosynthesis (glycan metabolism) in Xanthomonas oryzae pv. oryzae (strain PXO99A).
